Automatic matches of the figure's words to Homo sapiens gene names (unchecked): NAPA

Caption: Dashed arrows indicate the steps were N2O emissions may occur, along each reaction pathway (adapted from , CC BY 3.0 SA). The enzymes and encoding genes of each process are indicated in the dashed boxes. A reference is made to the O2 conditions promoting N2O production.
Paper: Effects of dry-wet cycles on nitrous oxide emissions in freshwater sediments: a synthesis. Renata Pinto, et al. PeerJ. 2021;9:e10767. PMC7883693, F1
Pathway figure: Dry-wet cycles on nitrous oxide emissions in freshwater sediments: a synthesis
